Reaction: ATP + 2,5-Anhydro-D-glucitol <-> ADP + 2,5-Anhydro-D-glucitol 6-phosphate (SABIO-RK)

Saccharomyces cerevisiae: hexokinase (EC 2.7.1.1), HXK2 (P04807). Source: Substrate synergism and the kinetic mechanism of yeast hexokinase (PMID 7041974).
  ATP + 2,5-Anhydro-D-glucitol => ADP + 2,5-Anhydro-D-glucitol 6-phosphate; cofactor Mg2+; rate law Random Bi Bi; pH 8, 25 °C; Vmax/Km(ATP) 0.0062, specific enz. activity 2.217e-06 to 5.55e-06 katal l^-1, Km(ATP) 0.00222 ± 6e-05 M, Km(2,5-Anhydro-D-glucitol) 0.5 M, Vmax 0.22
  2,5-Anhydro-D-glucitol + ATP => 2,5-Anhydro-D-glucitol 6-phosphate + ADP; cofactor Mg2+; rate law Random Bi Bi; pH 8, 25 °C; Kd(ATP) 0.00222 ± 6e-05 M, Km(ATP) 0.00222 ± 6e-05 M, specific enz. activity 2.217e-06 to 5.55e-06 katal l^-1, Kd(2,5-Anhydro-D-glucitol) 0.5 ± 0.04 M, Vmax 0.22, Km(2,5-Anhydro-D-glucitol) 0.5 ± 0.04 M